Drug: Efegatran sulfate (USAN)
KEGG drug D03722

Properties:
* Formula: C21H32N6O3. H2SO4
* Exact mass: 514.2210
* Mol weight: 514.60

Efficacy:
* Anticoagulant, Thrombin inhibitor

Targets:
* F2a

Pathways of the targets:
* Complement and coagulation cascades (hsa04610)
* Platelet activation (hsa04611)

Class:
* Blood modifier agent
* DG01950  Antithrombotic agent
* DG01511  Thrombin inhibitor

Classification:
* Drug groups > Blood modifier agent > DG01950  Antithrombotic agent > DG01511  Thrombin inhibitor
* Target-based classification of drugs > Peptidases and inhibitors > Serine peptidases > Chymotrypsin family > F2a

Cross-references:
* CAS: 126721-07-1
* PubChem: 17397813
* LigandBox: D03722
* NIKKAJI: J323.378B
